Reaction: hydrogencarbonate (MNXM1094693) [side 1] + S-glutathionyl-ethacrynic-acid (MNXM162248) [side 1] + prostaglandin C2 (MNXM7703) [side 2] = hydrogencarbonate (MNXM1094693) [side 2] + S-glutathionyl-ethacrynic-acid (MNXM162248) [side 2] + prostaglandin C2 (MNXM7703) [side 1]
Mass and charge balanced. Transport between compartments.

The same reaction in each source database:
- BiGG: Bicarbonate [extracellular] + S-glutathionyl-ethacrynic-acid [extracellular] + Prostaglandin-c2 [cytosol] = Bicarbonate [cytosol] + S-glutathionyl-ethacrynic-acid [cytosol] + Prostaglandin-c2 [extracellular]

Names: Resistance-Nodulation-Cell Division (RND)
EC numbers: 2.A.60.1.5
Source identifiers: BiGG r2274
MetaNetX MNXR106171
